Schematic pathway of lipid turnover induced by Pi stress
Phospholipase DZ2 plays an important role in extraplastidic galactolipid biosynthesis and phosphate recycling in Arabidopsis roots. Alfredo Cruz-Ramírez, et al. Proc Natl Acad Sci U S A. 2006 Apr 25;103(17):6765-6770. PMC1564204, F6

Schematic pathway of lipid turnover induced by Pi stress. PLDZ2 degrades plasma membrane and/or endoplasmic reticle phospholipids PC and PE to produce PA, which in turn may be converted to DAG and Pi by a proposed PAP. DAG generated via PLDZ2 is the precursor for the synthesis of DGDG in a DGD1-independent pathway that is highly regulated by Pi availability. Newly produced DGDG is transported to extraplastidic root cell membranes.

Automatic matches of the figure's words to Homo sapiens gene names (unchecked): PC, SOD1, SOD2
